Reaction: H2O + N6-(delta2-Isopentenyl)-adenine + Daphnoretin <-> Adenine + Reduced acceptor + 3-Methylbut-2-enal (SABIO-RK)
MetaNetX Reaction: MNXR132860

Zea mays: cytokinin dehydrogenase (EC 1.5.99.12), CKX1 (Q9T0N8). Source: Catalytic reaction of cytokinin dehydrogenase: preference fro quinones as electron acceptors (PMID 14965342).
  - N6-(delta2-Isopentenyl)-adenine + H2O + Daphnoretin => 3-Methylbut-2-enal + Adenine + Reduced acceptor; rate law Ternary Complex Mechanism; recombinant; pH 6.5, 37 °C; concentration(unknown compound) 4.5e-09 to 7.3e-07 M, concentration(N6-(delta2-Isopentenyl)-adenine) 0.00015 M, concentration(Daphnoretin) 0.0005 M, kcat 1 s^-1
  - Daphnoretin + N6-(delta2-Isopentenyl)-adenine + H2O => Adenine + 3-Methylbut-2-enal + Reduced acceptor; rate law Ternary Complex Mechanism; recombinant; pH 8, 37 °C; kcat 4.2 s^-1, concentration(Daphnoretin) 0.0005 M, concentration(N6-(delta2-Isopentenyl)-adenine) 0.00015 M, concentration(unknown compound) 4.5e-09 to 7.3e-07 M